Reaction: diphosphate + (-)-longiborneol = (2E,6E)-farnesyl diphosphate + H2O
Mass and charge balanced.
Compounds:
- diphosphate (MNXM11; chebi:33019), HO7P2, charge -3, SMILES [H]OP(=O)([O-])OP(=O)([O-])[O-]
- (-)-longiborneol (MNXM19103; chebi:233473), C15H26O, charge 0, SMILES CC1(C)CCC[C@]2(C)[C@H]3CC[C@]2(C)[C@H](O)[C@H]31
- (2E,6E)-farnesyl diphosphate (MNXM1363833; chebi:175763), C15H25O7P2, charge -3, SMILES CC(C)=CCC/C(C)=C/CC/C(C)=C/COP(=O)([O-])OP(=O)([O-])[O-]
- H2O (WATER; mnx:WATER), H2O, charge 0, SMILES [H]O[H]

The same reaction in each source database:
- MetaCyc: (2E,6E)-farnesyl diphosphate + H2O => longiborneol + diphosphate
- Rhea: (2E,6E)-farnesyl diphosphate + H2O = (-)-longiborneol + diphosphate
- ModelSEED: H2O + Farnesyldiphosphate = PPi + H+ + longiborneol

Names: RXN-8571.c
EC numbers: 4.2.3; 4.2.3.-
Source identifiers: MetaCyc RXN-8571, Rhea 83907, ModelSEED rxn25008
MetaNetX MNXR122380
